Neuraminidase (gene NA, UniProt Q9IGQ0, HMDBP14421)

Organism: Influenza A virus (A/swine/New Jersey/11/1976(H1N1))
EC: 3.2.1.18
Specific function: Catalyzes the removal of terminal sialic acid residues from viral and cellular glycoconjugates. Cleaves off the terminal sialic acids on the glycosylated HA during virus budding to facilitate virus release. Additionally helps virus spread through the circulation by further removing sialic acids from the cell surface. These cleavages prevent self-aggregation and ensure the efficient spread of the progeny virus from cell to cell. Otherwise, infection would be limited to one round of replication. Described as a receptor-destroying enzyme because it cleaves a terminal sialic acid from the cellular receptors. May facilitate viral invasion of the upper airways by cleaving the sialic acid moieties on the mucin of the airway epithelial cells. Likely to plays a role in the budding process through its association with lipid rafts during intracellular transport. May additionally display a raft-association independent effect on budding. Plays a role in the determination of host range restriction on replication and virulence. Sialidase activity in late endosome/lysosome traffic seems to enhance virus replication.
Domains: Neur (PF00064)

Gene Ontology:
Biological process: carbohydrate metabolic process; viral budding from plasma membrane
Cellular component: integral to membrane; host cell plasma membrane; virion membrane
Molecular function: metal ion binding; exo-alpha-(2->3)-sialidase activity; exo-alpha-(2->6)-sialidase activity; exo-alpha-(2->8)-sialidase activity

References:
PMID 16192481, PMID 15567494, PMID 15744059, PMID 10823895